MNXR161793: Phospholipid: diacylglycerol acyltransferase (18:1(9Z)/20:5(5Z,8Z,11Z,14Z,17Z)/20:5(5Z,8Z,11Z,14Z,17Z))

Reaction: 1,2-Diacyl-sn-glycerol(18:1(9Z)/20:5(5Z,8Z,11Z,14Z,17Z)) + Phosphatidylcholine(20:5(5Z,8Z,11Z,14Z,17Z)/20:5(5Z,8Z,11Z,14Z,17Z)) = 1-20:5(5Z,8Z,11Z,14Z,17Z)-2-lysophosphatidylcholine + Triacylglycerol (18:1(9Z)/20:5(5Z,8Z,11Z,14Z,17Z)/20:5(5Z,8Z,11Z,14Z,17Z))
Not balanced or not checked.
Compounds:
- 1,2-Diacyl-sn-glycerol(18:1(9Z)/20:5(5Z,8Z,11Z,14Z,17Z)) (MNXM1091549; biggM:12dgr1819Z205n3)
- Phosphatidylcholine(20:5(5Z,8Z,11Z,14Z,17Z)/20:5(5Z,8Z,11Z,14Z,17Z)) (MNXM1093792; biggM:pc205n3)
- 1-20:5(5Z,8Z,11Z,14Z,17Z)-2-lysophosphatidylcholine (MNXM1091654; biggM:1agpc205)
- Triacylglycerol (18:1(9Z)/20:5(5Z,8Z,11Z,14Z,17Z)/20:5(5Z,8Z,11Z,14Z,17Z)) (MNXM1094218; biggM:tag1819Z205n3205n3)

The same reaction in each source database:
- BiGG PLDAGAT_OLE_EPA_EPA_PC_6_c (Phospholipid: diacylglycerol acyltransferase (18:1(9Z)/20:5(5Z,8Z,11Z,14Z,17Z)/20:5(5Z,8Z,11Z,14Z,17Z))): 1-20:5(5Z,8Z,11Z,14Z,17Z)-2-lysophosphatidylcholine + Triacylglycerol (18:1(9Z)/20:5(5Z,8Z,11Z,14Z,17Z)/20:5(5Z,8Z,11Z,14Z,17Z)) = 1,2-Diacyl-sn-glycerol(18:1(9Z)/20:5(5Z,8Z,11Z,14Z,17Z)) + Phosphatidylcholine(20:5(5Z,8Z,11Z,14Z,17Z)/20:5(5Z,8Z,11Z,14Z,17Z))
